MetaCyc pathway: punicate biosynthesis

2 reactions in ModelSEED biochemistry, ordered through shared intermediates.

1. rxn24907 | RXN-8412.c | Linoleate <=> 2 H+ + Punicic acid | dG'0 0.8 +/- 0.6 kcal/mol (eQuilibrator)
2. rxn40738 | unnamed reaction | O2 + 2 H+ + 2 FERROCYTOCHROME-B5 + Linoleoyl-groups <=> 2 H2O + 2 FERRICYTOCHROME-B5 + Punicoyl-Lipid | EC 1.14.19.16

Classes: Conjugated Fatty Acid Biosynthesis; Polyunsaturated Fatty Acid Biosynthesis; Unsaturated Fatty Acid Biosynthesis; Fatty Acid Biosynthesis; Fatty Acid and Lipid Biosynthesis